Organism: Mus musculus (Mouse)

Sub-pathway: (R)-noradrenaline from dopamine
Step 1 of 1: Dopamine beta-hydroxylase, gene Dbh, UniProt Q64237, EC 1.14.17.1
  dopamine + 2 L-ascorbate + O2 => (R)-noradrenaline + 2 monodehydro-L-ascorbate radical + H2O [RHEA:19117] PMID:27148966, PMID:7715704
  Cofactors: Cu(2+)
  Location: [Soluble dopamine beta-hydroxylase]: Cytoplasmic vesicle, secretory vesicle lumen. Cytoplasmic vesicle, secretory vesicle, chromaffin granule lumen. Cytoplasmic vesicle, secretory vesicle membrane; Single-pass type II membrane protein. Cytoplasmic vesicle, secretory vesicle, chromaffin granule membrane; Single-pass type II membrane protein
  Evidence for the pathway: experimental (PMID:27148966, PMID:7715704)

Pathway: (R)-noradrenaline biosynthesis (catecholamine biosynthesis) in Mus musculus (Mouse).
